Pathway figure: Scheme of LDLR activity signaling pathway for follicular development with lovastatin stimulates steroidogenesis in ovaries
Paper: Lovastatin, an Up-Regulator of Low-Density Lipoprotein Receptor, Enhances Follicular Development in Mouse Ovaries. Yu Jin Kim, et al. Int J Mol Sci. 2023 Apr;24(8). PMC10139027, F5
Text mining of the figure suggests these Homo sapiens genes: FSHR, STAR, LDLR
